# two-component system, OmpR family, response regulator QarA
KEGG ortholog K29139
Symbol: qarA

Pathways:
* Two-component system (map02020)
